Pathway: IMP biosynthesis via salvage pathway
Organism: Gallus gallus (Chicken)

Class: Purine metabolism

Sub-pathway: IMP from AMP
Step 1 of 1: AMP deaminase 1, gene AMPD1, UniProt P81073, EC 3.5.4.6
  AMP + H2O + H(+) => IMP + NH4(+) [RHEA:14777] PMID:9114497
  Evidence for the pathway: curator inference (PMID:9114497)

Sub-pathway: IMP from hypoxanthine
Step 1 of 1: Hypoxanthine-guanine phosphoribosyltransferase, gene HPRT1, UniProt Q9W719, EC 2.4.2.8
  hypoxanthine + 5-phospho-alpha-D-ribose 1-diphosphate => IMP + diphosphate [RHEA:17973]
  guanine + 5-phospho-alpha-D-ribose 1-diphosphate => GMP + diphosphate [RHEA:25424]
  Cofactors: Mg(2+)
  Location: Cytoplasm
  Function: Converts guanine to guanosine monophosphate, and hypoxanthine to inosine monophosphate. Transfers the 5-phosphoribosyl group from 5-phosphoribosylpyrophosphate onto the purine. Plays a central role in the generation of purine nucleotides through the purine salvage pathway (By similarity).
